8-hydroxypurine (cpd25530) in ModelSEED biochemistry

formula C5H3N4O, charge -1, mass 136.0; SMILES O=c1[n-]c2ncncc2[nH]1; InChIKey YPDSIEMYVQERLJ-UHFFFAOYSA-M

MetaCyc CPD-9017

Formed in:
- H2O + Purine => 3 H+ + 8-hydroxypurine (rxn25126)
- 2 H+ + 6,8-dihydroxypurine => H2O + 8-hydroxypurine (rxn25127)
- Purine => 8-hydroxypurine (rxn30970)
- H2O + Purine + Acceptor <=> 8-hydroxypurine + Donor-H2 (rxn47853)
- NADH + H+ + 6,8-dihydroxypurine => H2O + NAD + 8-hydroxypurine (rxn57879)
- H2O + NAD + Purine <=> NADH + 2 H+ + 8-hydroxypurine (rxn60451)